MNXR120279: reaction in the MetaNetX namespace

Reaction: acetyl-CoA + 4 malonyl-CoA = 2-Aminodecanoic acid
Not balanced or not checked.
Compounds:
- acetyl-CoA (MNXM1104266; chebi:57288), C23H34N7O17P3S, charge -4, SMILES CC(=O)SCCNC(=O)CCNC(=O)[C@H](O)C(C)(C)COP(=O)([O-])OP(=O)([O-])OC[C@H]1O[C@@H](N2C=NC3=C2N=CN=C3N)[C@H](O)[C@@H]1OP(=O)([O-])[O-]
- malonyl-CoA (MNXM1106093; chebi:57384), C24H33N7O19P3S, charge -5, SMILES CC(C)(COP(=O)([O-])OP(=O)([O-])OC[C@H]1O[C@@H](N2C=NC3=C2N=CN=C3N)[C@H](O)[C@@H]1OP(=O)([O-])[O-])[C@@H](O)C(=O)NCCC(=O)NCCSC(=O)CC(=O)[O-]
- 2-Aminodecanoic acid (MNXM29230; chebi:233025), C10H21NO2, charge 0, SMILES CCCCCCCC[C@H](N)C(=O)O

The same reaction in each source database:
- MetaCyc RXN-16666: acetyl-CoA + 4 malonyl-CoA => L-2-aminodecanoate
- ModelSEED rxn47985: Acetyl-CoA + 4 Malonyl-CoA = L-2-aminodecanoate
